Pathway figure: Canonical and non-canonical Wnt signaling pathways
Paper: Mesodermal fate decisions of a stem cell: the Wnt switch. L. A. Davis, et al. Cell Mol Life Sci. 2008 Sep;65(17):2658-2674. PMC2778684, F1
Possible Homo sapiens genes, matched automatically to the figure's text: LRP5, DAAM1, RHOA, APC, ROCK2
Possible Mus musculus genes, matched automatically to the figure's text: Wnt5a, Lrp5, Wnt3a, Daam1, Rhoa, Apc, Rock2

Caption: Canonical and non-canonical Wnt signaling pathways. There are at least three different intracellular Wnt signaling transduction pathways. These pathways are the Wnt/CatnB pathway (canonical pathway), the Wnt/Ca2+pathway and the Wnt/planar cell polarity pathway. Both the Wnt/Ca2+pathway and the Wnt/planar cell polarity pathway are combined as the non-canonical pathway, which involve the downstream members calmodulin kinase II (Cam-KII), protein kinase C (PKC) and c-jun kinase (JNK). See text for more details.
